Text mining of the figure suggests these Homo sapiens genes: CASP1, CASP2, CASP10, CASP4, CASP6, CASP14, CASP3, CASP9, CASP5, CASP12, SOD1, CASP8, CASP7

Caption: Proposed pathogenic sequences in muscle of the G93A mouse model. During ALS progression, both accumulation of mutant SOD1 protein and motor axonal withdrawal could promote muscle autophagy, a cytoprotective process. At later stage, axonal withdrawal becomes not compensable and triggers apoptosis, which leads to caspase‐mediated cleavage of autophagy‐related proteins, especially Beclin‐1. The cleavage of Beclin‐1 inhibits autophagy pathway and further promotes apoptosis. This unbalanced interplay between autophagy and apoptosis forms a vicious cycle that could promote muscle degeneration and disease progression.
Paper: Suppressed autophagy flux in skeletal muscle of an amyotrophic lateral sclerosis mouse model during disease progression. Yajuan Xiao, et al. Physiol Rep. 2015 Jan;3(1):e12271. PMC4387765, Figure 6
Pathway figure: Proposed pathogenic sequences in muscle of the G93A mouse model
